MNXR117218: RXN-11909.c

Reaction: (+)-(R)-germacrene A (MNXM1363795) = delta-guaiene (MNXM4564)
Mass and charge balanced.
Compounds:
- (+)-(R)-germacrene A (MNXM1363795; chebi:41595), C15H24, charge 0, SMILES C=C(C)[C@H]1C/C=C(\C)CC/C=C(\C)CC1
- delta-guaiene (MNXM4564; chebi:63447), C15H24, charge 0, SMILES C=C(C)[C@@H]1CCC(C)=C2CC[C@H](C)[C@@H]2C1

The same reaction in each source database:
- MetaCyc RXN-11909: (+)-germacrene A => delta-guaiene
- ModelSEED rxn22224 (RXN-11909.c): (+)-Germacrene A = delta-Guaiene
